Organism: Homo sapiens

Receptors in cell-cell communication lists:
1. LHCGR (Lutropin-choriogonadotropic hormone receptor): listed by CellPhoneDB v5, OmniPath ligrecextra; Signaling by Choriogonadotropin; ligand-receptor; stimulation

Ligand: CGA+LHB